MNXR201709: methoxylated aromatic compound--corrinoid protein Co-methyltransferase

Reaction: 3,4-dihydroxybenzoate (MNXM1137687) + methyl-Co(III)-[methoxylated-aromatic-compound-specific corrinoid protein] (MNXM1563374) = Co(I)-[methoxylated-aromatic-compound-specific corrinoid protein] (MNXM1563373) + vanillate (MNXM982)
Not balanced or not checked.
Compounds:
- 3,4-dihydroxybenzoate (MNXM1137687; chebi:36241), C7H5O4, charge -1, SMILES O=C([O-])C1=CC(O)=C(O)C=C1
- methyl-Co(III)-[methoxylated-aromatic-compound-specific corrinoid protein] (MNXM1563374; rheaG:18102)
- Co(I)-[methoxylated-aromatic-compound-specific corrinoid protein] (MNXM1563373; rheaG:18101)
- vanillate (MNXM982; chebi:16632), C8H7O4, charge -1, SMILES COC1=C(O)C=CC(C(=O)[O-])=C1
EC numbers: 2.1.1.382 (methoxylated aromatic compound--corrinoid protein Co-methyltransferase)

The same reaction in each source database:
- Rhea 72327: Co(I)-[methoxylated-aromatic-compound-specific corrinoid protein] + vanillate + H(+) = methyl-Co(III)-[methoxylated-aromatic-compound-specific corrinoid protein] + 3,4-dihydroxybenzoate
